Operon: aroL-yaiA-aroM
Species: Escherichia coli K-12 MG1655
Database: RegulonDB 14.5
Location: 406405-408105, forward strand
Promoter sequences: the transcription start is the capital letter

Genes in order:
1. aroL (b0388): shikimate kinase 2
2. yaiA (b0389): protein YaiA
3. aroM (b0390): protein AroM

Transcription units:
- yaiA, aroM, from promoter yaiAp; activated by ppGpp. Unrated evidence.
- aroL, yaiA, aroM, from promoter aroLp2, start -50 from aroL, sequence ttaagtggaattttttctttacaatcgaaattgtactagtttgatggtatgatcgctattCtcatgacaccggctttcgcc. Strong evidence, PMID 3001025.
- aroM, from promoter aroMp (sigma70), start -28 from aroM, sequence tgtcatttgtagcacaagtaagtgtcagcagtggtgcttcacacttgcccggtaattaacGacgaaagaaaagtaaggtgg. Weak evidence, PMID 30536863.
- aroL, yaiA, aroM, from promoter aroLp1 (sigma70), start -125 from aroL, sequence taaatgtaatttattatttacacttcattcttgaatatttattggtatagtaaggggtgtAttgagattttcactttaagt; repressed by TrpR-L-tryptophan, TyrR-L-tyrosine. Strong evidence, PMID 3001025, 7961453.
